EC 1.8.1.4: dihydrolipoyl dehydrogenase (BRENDA) (part 6 of 8)

Yan, L.J.; Sumien, N.; Thangthaeng, N.; Forster, M.J. Reversible inactivation of dihydrolipoamide dehydrogenase by mitochondrial hydrogen peroxide (2013), Free Radic. Res., 47, 123-133.
Organisms: Rattus norvegicus
Inhibitors (-): H2O2 (enzyme is inactivated by complex III- but not complex I-derived reactive oxygen species, and the accompanying loss of activity due to the inactivation can be restored by cysteine and glutathione. H2O2 instead of superoxide anion is responsible for the inactivation, and protein sulfenic acid formation is associated with the loss of enzymatic activity)
Function: metabolism (enzyme is inactivated by complex III- but not complex I-derived reactive oxygen species, and the accompanying loss of activity due to the inactivation can be restored by cysteine and glutathione. H2O2 instead of superoxide anion is responsible for the inactivation, and protein sulfenic acid formation is associated with the loss of enzymatic activity)
Localisation: mitochondrion
Source tissue: brain

Tyx, R.E.; Roche-Hakansson, H.; Hakansson, A.P. Role of dihydrolipoamide dehydrogenase in regulation of raffinose transport in Streptococcus pneumoniae (2011), J. Bacteriol., 193, 3512-3524.
Organisms: Streptococcus pneumoniae
Function: physiological function (like the raffinose ATP-binding protein RafK, the presence of the enzyme also activates the expression of raf operon genes. Enzyme-negative pneumococci show a significantly decreased expression of aga and rafEFG, but dihydrolipoamide dehydrogenase does not regulate rafK or the putative regulatory genes rafR and rafS. Dihydrolipoamide dehydrogenase also binds directly to RafK both in vitro and in vivo, indicating the possibility that dihydrolipoamide dehydrogenase regulates raffinose transport by a direct interaction with the regulatory domain of the transporter)

Yan, L.J.; Thangthaeng, N.; Sumien, N.; Forster, M.J. Serum dihydrolipoamide dehydrogenase is a labile enzyme (2013), J. Biochem. Pharmacol. Res., 1, 30-42.
Organisms: Rattus norvegicus
Substrates and products: enzyme lacks diaphorase activity
Activators (+): dithiothreitol (presence during purification preserves enzymatic activity)
Inhibitors (-): enzyme is sensitive to air-inactivation
Source tissue: serum (enzyme is not detected on Western blots probed with antibodies that recognize mitochondrial dihydrolipoamide dehydrogenase)
Purification: presence of dithiothreitol during purification preserves enzymatic activity
Names used: DLDH

Hallstroem, T.; Moergelin, M.; Barthel, D.; Raguse, M.; Kunert, A.; Hoffmann, R.; Skerka, C.; Zipfel, P.F. Dihydrolipoamide dehydrogenase of Pseudomonas aeruginosa is a surface-exposed immune evasion protein that binds three members of the factor H family and plasminogen (2012), J. Immunol., 189, 4939-4950.
Organisms: Pseudomonas aeruginosa, Pseudomonas aeruginosa ATCC 15692
Protein: lpdG (Q9I3D1) [Pseudomonas aeruginosa, Pseudomonas aeruginosa ATCC 15692]
Function: physiological function (enzyme is surface-exposed and contributes to survival of Pseudomonas aeruginosa in human serum. Enzyme binds the four human plasma proteins, Factor H, factor H-like protein-1, complement factor H-related protein 1, and plasminogen. Factor H contacts the enzyme via short consensus repeats 7 and 18-20. Factor H, factor H-like protein-1, and plasminogen when bound to enzyme are functionally active. Bacterial survival is reduced when the enzyme is blocked on the surface prior to challenge with human serum. Similarly, bacterial survival is reduced up to 84% when the bacteria are challenged with complement active serum depleted of factor H, factor H-like protein-1, and complement factor H-related protein 1) [Pseudomonas aeruginosa]
Subunits: x * 57000, SDS-PAGE, His-tagged recombinant protein [Pseudomonas aeruginosa]
Molecular weight: 57000 Da (x * 57000, SDS-PAGE, His-tagged recombinant protein) [Pseudomonas aeruginosa]
Application: medicine (enzyme is surface-exposed and contributes to survival of Pseudomonas aeruginosa in human serum. Enzyme binds the four human plasma proteins, Factor H, factor H-like protein-1, complement factor H-related protein 1, and plasminogen. Factor H contacts the enzyme via short consensus repeats 7 and 18-20. Factor H, factor H-like protein-1, and plasminogen when bound to enzyme are functionally active. Bacterial survival is reduced when the enzyme is blocked on the surface prior to challenge with human serum. Similarly, bacterial survival is reduced up to 84% when the bacteria are challenged with complement active serum depleted of factor H, factor H-like protein-1, and complement factor H-related protein 1) [Pseudomonas aeruginosa]
Names used: DLDH2 [Pseudomonas aeruginosa]; LPD [Pseudomonas aeruginosa]

Roldan, A.; Comini, M.A.; Crispo, M.; Krauth-Siegel, R.L. Lipoamide dehydrogenase is essential for both bloodstream and procyclic Trypanosoma brucei (2011), Mol. Microbiol., 81, 623-639.
Organisms: Trypanosoma brucei
Function: physiological function (RNA interference or the deletion of both alleles of lipoamide dehydrogenase in bloodstream Trypanosoma brucei results in an absolute requirement for exogenous thymidine. In the absence of thymidine, lipdh-/- parasites show a severely altered morphology and cell cycle distribution. Lipdh-/- cells are unable to infect mice. Degradation of branched-chain amino acids takes place but is dispensable. In cultured bloodstream - but not procyclic - African trypanosomes, the total cellular concentration of lipoamide dehydrogenase increases with increasing cell densities. In procyclic parasites, lipoamide dehydrogenasemRNA depletion causes an even stronger proliferation defect that is not reversed by presence of thymidine)
Names used: LipDH

Connaris, H.; Chaudhuri, J.B.; Danson, M.J.; Hough, D.W. Expression, reactivation, and purification of enzymes from Haloferax volcanii in Escherichia coli. (1999), Biotechnol. Bioeng., 64, 38-45.
Organisms: Haloferax volcanii, Haloferax volcanii DSM 3757
Protein: lpdA (Q04829) [Haloferax volcanii, Haloferax volcanii DSM 3757]
Substrates and products: dihydrolipoamide + NAD+ -> lipoamide + NADH [Haloferax volcanii, Haloferax volcanii DSM 3757]
KM: 0.046 mM for dihydrolipoamide (37°C, pH 8.0) [Haloferax volcanii]; 0.156 mM for NAD+ (37°C, pH 8.0) [Haloferax volcanii]
Specific activity: 20 µmol/min/mg (37°C, pH 8.0) [Haloferax volcanii]
pH optimum: 8 (assay at) [Haloferax volcanii]
Temperature optimum: 37 °C (assay at) [Haloferax volcanii]
Cloning: expressed in Escherichia coli using the cytoplasmic expression vectors, pET3a and pET3d. Expressed as inclusion bodies and refolded by solubilisation in 8 M urea followed by dilution into a buffer containing 2 M KCl, 0.010 mM FAD, 1 mM NAD+, and 0.3 mM GSSG/3 mM GSH [Haloferax volcanii]
Purification: purified using copper-based metal ion affinity chromatography in the presence of 2 M KCl [Haloferax volcanii]
Names used: DHLipDH [Haloferax volcanii]

Jolley, K.A.; Russell, R.J.; Hough, D.W.; Danson, M.J. Site-directed mutagenesis and halophilicity of dihydrolipoamide dehydrogenase from the halophilic archaeon, Haloferax volcanii (1997), Eur. J. Biochem., 248, 362-368.
Organisms: Haloferax volcanii, Haloferax volcanii DSM 3757
Protein: lpdA (Q04829) [Haloferax volcanii, Haloferax volcanii DSM 3757]
Substrates and products: dihydrolipoamide + NAD+ -> lipoamide + NADH [Haloferax volcanii, Haloferax volcanii DSM 3757]
Inhibitors (-): dihydrolipoamide [Haloferax volcanii]
Ki: 0.023 mM for dihydrolipoamide (pH 7.0, 30°C) [Haloferax volcanii]
KM: 0.0107 mM for dihydrolipoamide (pH 7.0, 30°C, mutant enzyme E423A) [Haloferax volcanii]; 0.0157 mM for dihydrolipoamide (pH 7.0, 30°C, mutant enzyme E423D, assay in the absence of KCI) [Haloferax volcanii]; 0.0177 mM for dihydrolipoamide (pH 7.0, 30°C, mutant enzyme E423Q, assay in the absence of KCI) [Haloferax volcanii]; 0.0228 mM for dihydrolipoamide (pH 7.0, 30°C, mutant enzyme E423Q) [Haloferax volcanii]; 0.023 mM for dihydrolipoamide (pH 7.0, 30°C, mutant enzyme E423S) [Haloferax volcanii]; 0.0243 mM for dihydrolipoamide (pH 7.0, 30°C, mutant enzyme E423A, assay in the absence of KCI) [Haloferax volcanii]; 0.0266 mM for dihydrolipoamide (pH 7.0, 30°C, mutant enzyme E423D) [Haloferax volcanii]; 0.0269 mM for dihydrolipoamide (pH 7.0, 30°C, wild-type enzyme) [Haloferax volcanii]; 0.0274 mM for dihydrolipoamide (pH 7.0, 30°C, wild-type enzyme, assay in the absence of KCI) [Haloferax volcanii]; 0.0364 mM for dihydrolipoamide (pH 7.0, 30°C, mutant enzyme E423S, assay in the absence of KCI) [Haloferax volcanii]; 0.156 mM for NAD+ (pH 7.0, 30°C, wild-type enzyme) [Haloferax volcanii]; 0.182 mM for NAD+ (pH 7.0, 30°C, mutant enzyme E423A, assay in the absence of KCI) [Haloferax volcanii]; 0.186 mM for NAD+ (pH 7.0, 30°C, wild-type enzyme, assay in the absence of KCI) [Haloferax volcanii]; 0.199 mM for NAD+ (pH 7.0, 30°C, mutant enzyme E423D) [Haloferax volcanii]; 0.203 mM for NAD+ (pH 7.0, 30°C, mutant enzyme E423Q) [Haloferax volcanii]; 0.211 mM for NAD+ (pH 7.0, 30°C, mutant enzyme E423S) [Haloferax volcanii]; 0.215 mM for NAD+ (pH 7.0, 30°C, mutant enzyme E423A) [Haloferax volcanii]; 0.288 mM for NAD+ (pH 7.0, 30°C, mutant enzyme E423Q, assay in the absence of KCI) [Haloferax volcanii]; 0.292 mM for NAD+ (pH 7.0, 30°C, mutant enzyme E423D, assay in the absence of KCI) [Haloferax volcanii]; 0.312 mM for NAD+ (pH 7.0, 30°C, mutant enzyme E423S, assay in the absence of KCI) [Haloferax volcanii]
Specific activity: 3.6 µmol/min/mg (pH 7.0, 30°C, mutant enzyme E423Q, assay in the absence of KCI) [Haloferax volcanii]; 4.6 µmol/min/mg (pH 7.0, 30°C, mutant enzyme E423A, assay in the absence of KCI) [Haloferax volcanii]; 4.9 µmol/min/mg (pH 7.0, 30°C, mutant enzyme E423D, assay in the absence of KCI) [Haloferax volcanii]; 5 µmol/min/mg (pH 7.0, 30°C, mutant enzyme E423S, assay in the absence of KCI) [Haloferax volcanii]; 5.6 µmol/min/mg (pH 7.0, 30°C, wild-type enzyme, assay in the absence of KCI) [Haloferax volcanii]; 5.8 µmol/min/mg (pH 7.0, 30°C, mutant enzyme E423S, assay in the presence of 2 M KCI) [Haloferax volcanii]; 6.2 µmol/min/mg (pH 7.0, 30°C, mutant enzyme E423A, assay in the presence of 2 M KCI) [Haloferax volcanii]; 6.4 µmol/min/mg (pH 7.0, 30°C, mutant enzyme E423Q, assay in the presence of 2 M KCI) [Haloferax volcanii]; 16.2 µmol/min/mg (pH 7.0, 30°C, mutant enzyme E423D, assay in the presence of 2 M KCI) [Haloferax volcanii]; 19.1 µmol/min/mg (pH 7.0, 30°C, wild-type enzyme, assay in the presence of 2 M KCI) [Haloferax volcanii]
Variants: E423A (in 2 M KCl, the mutant is significantly less active than wild-type, decreased Km value for dihydrolipoamide. The mutant enzyme is not significantly activated by high salt concentrations. In the presence of 2 M KCI the thermal stability of the mutant enzyme is slightly higher than that of the wild-type enzyme) [Haloferax volcanii]; E423D (wild-type and E423D mutant enzyme are much less active in the absence of KCl than in its presence. The mutant enzyme is inactivated at temperatures around 20°C lower than the wild-type) [Haloferax volcanii]; E423Q (in 2 M KCl, the mutant is significantly less active than wild-type, whereas Km, differences are not significant. The mutant enzyme is not significantly activated by high salt concentrations. In the presence of 2 M KCI the thermal stability of the mutant enzyme is slightly higher than that of the wild-type enzyme) [Haloferax volcanii]; E423S (in 2 M KCl, the mutant is significantly less active than wild-type, whereas Km, differences are not significant. The mutant enzyme is not significantly activated by high salt concentrations. In the presence of 2 M KCI the thermal stability of the mutant enzyme is slightly higher than that of the wild-type enzyme) [Haloferax volcanii]
pH optimum: 7 (assay at) [Haloferax volcanii]; 8.5 (wild-type enzyme and mutant enzymes E423D, E423Q, E423S, and E423A) [Haloferax volcanii]
Temperature optimum: 30 °C (assay at) [Haloferax volcanii]
Thermal stability: in thepresence of 2 M KCI, the thermal stability properties of mutant enzymes E423S, E423Q and E423A are comparable to those of wild-type, although the mutants appear to be slightly more stable. Mutant enzyme E423D however, is inactivated at temperatures around 20°C lower than for the wild-type. In the absence of salt, similar relative thermostabilities are observed, but both wild-type and mutant enzymes are inactivated at temperatures around 16-18°C lower than in the presence of salt [Haloferax volcanii]
Cloning: expression in a strain of Haloferax volcanii lacking dihydrolipoamide dehydrogenase activity [Haloferax volcanii]

Jolley, K.A.; Rapaport, E.; Hough, D.W.; Danson, M.J.; Woods, W.G.; Dyall-Smith, M.L. Dihydrolipoamide dehydrogenase from the halophilic archaeon Haloferax volcanii: homologous overexpression of the cloned gene (1996), J. Bacteriol., 178, 3044-3048.
Organisms: Haloferax volcanii, Haloferax volcanii DSM 3757
Protein: lpdA (Q04829) [Haloferax volcanii, Haloferax volcanii DSM 3757]
Substrates and products: dihydrolipoamide + NAD+ -> lipoamide + NADH [Haloferax volcanii, Haloferax volcanii DSM 3757]
Metals and ions: KCl (maximal enzymatic activity at 2 to 3 M KCl) [Haloferax volcanii]
KM: 0.018 mM for dihydrolipoamide (pH 8.0, 37°C) [Haloferax volcanii]; 0.08 mM for NAD+ (pH 8.0, 37°C) [Haloferax volcanii]
Specific activity: 24 µmol/min/mg (pH 8.0, 37°C) [Haloferax volcanii]
Subunits: x * 66500, SDS-PAGE [Haloferax volcanii]
Molecular weight: 66500 Da (x * 66500, SDS-PAGE) [Haloferax volcanii]
pH optimum: 9 [Haloferax volcanii]
Cloning: overexpressed in the parent organism by using the halophilic archaeal rRNA promoter [Haloferax volcanii]

Maheshwari, R.; Bharadwaj, G.; Bhat, M.K. Thermophilic fungi: their physiology and enzymes (2000), Microbiol. Mol. Biol. Rev., 64, 461-488.
Organisms: Malbranchea pulchella
Protein: var. sulfurea
Cofactors: FAD (a flavoprotein, each monomer of 51000 Da binds one molecule of FAD)
Source tissue: mycelium
Subunits: dimer (2 * 51000)
Molecular weight: 51000 Da (2 * 51000); 102000 Da
pH optimum: 8.2
Thermal stability: 4 °C (activity is completely lost after 1 month); 65 °C (t1/2: 170 min); 70 °C (stable for 50 min)

Kianmehr, A.; Mahdizadeh, R.; Oladnabi, M.; Ansari, J. Recombinant expression, characterization and application of a dihydrolipoamide dehydrogenase with diaphorase activity from Bacillus sphaericus (2017), 3 Biotech, 7, 153 .
Organisms: Lysinibacillus sphaericus, Lysinibacillus sphaericus PAD-91
Natural substrates and products: protein N6-(lipoyl)lysine + NADH + H+ <=> protein N6-(dihydrolipoyl)lysine + NAD+ [Lysinibacillus sphaericus, Lysinibacillus sphaericus PAD-91]
Substrates and products: DLD catalyzes the reduction of NAD+ by dihydrolipoamide and exhibits NADH-dependent diaphorase activity [Lysinibacillus sphaericus, Lysinibacillus sphaericus PAD-91]
Cofactors: FAD (dependent on) [Lysinibacillus sphaericus]; NADH [Lysinibacillus sphaericus]
Subunits: monomer (1 * 50000, recombinant His-tagged enzyme, SDS-PAGE) [Lysinibacillus sphaericus]
Molecular weight: 50000 Da (recombinant His-tagged enzyme, gel filtration) [Lysinibacillus sphaericus]
Cloning: gene DLD, sequence comparisons and phylogenetic analysis, recombinant expression of His-tagged enzyme in Escherichia coli strain BL21(DE3) [Lysinibacillus sphaericus]
Purification: recombinant His-tagged enzyme from Escherichia coli strain BL21(DE3) [Lysinibacillus sphaericus]
Application: diagnostics (Bacillus sphaericus DLD-diaphorase exhibits considerable potential to be used as a component of diagnostic tests for the quantification of metabolites) [Lysinibacillus sphaericus]
Names used: dihydrolipoamide dehydrogenase [Lysinibacillus sphaericus]; DLD [Lysinibacillus sphaericus]; cf. EC 1.6.99.3 [Lysinibacillus sphaericus]

Ambrus, A.; Adam-Vizi, V. Molecular dynamics study of the structural basis of dysfunction and the modulation of reactive oxygen species generation by pathogenic mutants of human dihydrolipoamide dehydrogenase (2013), Arch. Biochem. Biophys., 538, 145-155 .
Organisms: Homo sapiens
Natural substrates and products: dihydrolipoamide + NAD+ <=> lipoamide + NADH + H+
Cofactors: flavin (flavoprotein)
Function: malfunction (pathogenic mutations of LADH cause severe metabolic disturbances, called E3 deficiency that often involve cardiological and neurological symptoms and premature death. Some of the known pathogenic mutations augment the reactive oxygen species (ROS) generation capacity of LADH, which may contribute to the clinical presentations. Structural changes are likely to turn the physiological LADH conformation to its ROS-generating conformation); molecular dynamics simulation the conformation of enzyme LADH that is proposed to be compatible with the reactive oxygen species (ROS) generation; physiological function (dihydrolipoamide dehydrogenase is a component in the pyruvate-, 2-oxooglutarate- and branched-chain oxoacid dehydrogenase complexes and in the glycine cleavage system)
Subunits: homodimer
Names used: dihydrolipoamide dehydrogenase; DLD; E3; E3 component; LADH

Ambrus, A.; Mizsei, R.; Adam-Vizi, V. Structural alterations by five disease-causing mutations in the low-pH conformation of human dihydrolipoamide dehydrogenase (hLADH) analyzed by molecular dynamics - implications in functional loss and modulation of reactive oxygen species generation by pa (2015), Biochem. Biophys. Rep., 2, 50-56 .
Organisms: Homo sapiens
Protein: DLD (P09622)
Natural substrates and products: dihydrolipoamide + NAD+ <=> lipoamide + NADH + H+
Cofactors: FAD; NAD+; NADH
Function: malfunction (pathogenic mutations of hLADH cause severe metabolic diseases (atypical forms of E3 deficiency) that often escalate to cardiological or neurological presentations and even premature death. The pathologies are generally accompanied by lactic acidosis. hLADH presents a distinct conformation under acidosis (pH 5.5-6.8) with lower physiological activity and the capacity of generating reactive oxygen species (ROS). Molecular dynamics simulation of the structural changes induced in the low-pH conformation of hLADH by five pathogenic mutations of hLADH. Determination of structures of these disease-causing mutants of hLADH, overview); physiological function (human dihydrolipoamide dehydrogenase is a flavoenzyme component (E3) of the human 2-oxoglutarate dehydrogenase complex and few other dehydrogenase complexes)
Localisation: mitochondrion
Variants: I445M (naturally occuring mutation, mutant enzyme structure analysis)
Subunits: homodimer
Names used: dihydrolipoamide dehydrogenase; E3; hLADH

Ambrus, A.; Wang, J.; Mizsei, R.; Zambo, Z.; Torocsik, B.; Jordan, F.; Adam-Vizi, V. Structural alterations induced by ten disease-causing mutations of human dihydrolipoamide dehydrogenase analyzed by hydrogen/deuterium-exchange mass spectrometry implications for the structural basis of E3 deficiency (2016), Biochim. Biophys. Acta, 1862, 2098-2109 .
Organisms: Homo sapiens
Protein: DLD (P09622)
Natural substrates and products: dihydrolipoamide + NAD+ <=> lipoamide + NADH + H+
Cofactors: NAD+; NADH
Function: malfunction (pathogenic amino acid substitutions of the common E3 component (hE3) of the human 2-oxoglutarate dehydrogenase and the pyruvate dehydrogenase complexes lead to severe metabolic diseases (E3 deficiency), which usually manifest themselves in cardiological and/or neurological symptoms and often cause premature death. Determination of structural alterations induced by ten disease-causing mutations of human dihydrolipoamide dehydrogenase involved in E3 deficiency, using hydrogen/deuterium-exchange mass spectrometry); physiological function (the enzyme, as the E3 component of the pyruvate decarboxylase complex, has reactive oxygen species generating activity)
Localisation: mitochondrion
Variants: D444V (naturally occuring mutation, the mutation significantly stimulates ROS generation of the mutant enzyme, the mutation triggers the oxidative deterioration of the lipoic acid cofactors of both PDHc-E2 and KGDHc-E2 in a yeast model and leads to a great reduction in the respiratory function of the yeast cells); DELTAG101 (naturally occuring mutation, the mutation is involved in E3 deficiency); E340K (naturally occuring mutation, the mutation significantly stimulates ROS generation of the mutant enzyme, the mutation triggers the oxidative deterioration of the lipoic acid cofactors of both PDHc-E2 and KGDHc-E2 in a yeast model and leads to a great reduction in the respiratory function of the yeast cells. The mutant shows greatly enhanced exposure or dynamics of the C-terminus (fragments 465-474, 469-474)); G194C (naturally occuring mutation, the mutation significantly stimulates ROS generation of the mutant enzyme, the mutation triggers the oxidative deterioration of the lipoic acid cofactors of both PDHc-E2 and KGDHc-E2 in a yeast model and leads to a great reduction in the respiratory function of the yeast cells); G426E (naturally occuring mutation, the mutation is involved in E3 deficiency); I12T (naturally occuring mutation, the mutation is involved in E3 deficiency); I318T (naturally occuring mutation, the substitution triggers major structural disturbance only at the C-terminus); I445M (naturally occuring mutation, the mutant shows greatly enhanced exposure or dynamics of the C-terminus (fragments 465-474, 469-474)); M326V (naturally occuring mutation, the mutation is involved in E3 deficiency); P453L (naturally occuring mutation, the mutation significantly stimulates ROS generation of the mutant enzyme, the mutation triggers the oxidative deterioration of the lipoic acid cofactors of both PDHc-E2 and KGDHc-E2 in a yeast model and leads to a great reduction in the respiratory function of the yeast cells. The mutant shows greatly enhanced exposure or dynamics of the C-terminus (fragments 465-474, 469-474)); R447G (naturally occuring mutation, the mutant shows greatly enhanced exposure or dynamics of the C-terminus (fragments 465-474, 469-474))
Cloning: gene dld, DNA and amino acid sequence determination and analysis, genotyping
Names used: dihydrolipoamide dehydrogenase; DLD; hE3

Moxley, M.A.; Beard, D.A.; Bazil, J.N. A pH-dependent kinetic model of dihydrolipoamide dehydrogenase from multiple organisms (2014), Biophys. J., 107, 2993-3007 .
Organisms: Escherichia coli, Homo sapiens, Spinacia oleracea
Protein: lpdA (P0A9P0) [Escherichia coli]; DLD (P09622) [Homo sapiens]; A0A0K9R8G5 [Spinacia oleracea]
Reaction and mechanism: protein N6-(dihydrolipoyl)lysine + NAD+ = protein N6-(lipoyl)lysine + NADH + H+ (in the physiological direction, dihydrolipoamide, which is covalently tethered to another enzymatic subunit in the multienzyme complex, binds to the disulfide-exchange site near the si face of the FAD cofactor. Ddihydrolipoamide is thought to donate a hydride to the disulfide and a proton to an active-site base forming a stable charge-transfer complex between the thiolate of the mixed disulfide and the oxidized FAD cofactor. In the presence of NAD+, electrons are passed to FAD and then to NAD+ on the re face of the flavin, forming NADH with the release of a proton, mechanism modelling, detailed overview) [Spinacia oleracea]; protein N6-(dihydrolipoyl)lysine + NAD+ = protein N6-(lipoyl)lysine + NADH + H+ (in the physiological direction, dihydrolipoamide, which is covalently tethered to another enzymatic subunit in the multienzyme complex, binds to the disulfide-exchange site near the si face of the FAD cofactor. Dihydrolipoamide is thought to donate a hydride to the disulfide and a proton to an active-site base forming a stable charge-transfer complex between the thiolate of the mixed disulfide and the oxidized FAD cofactor. In the presence of NAD+, electrons are passed to FAD and then to NAD+ on the re face of the flavin, forming NADH with the release of a proton, mechanism modelling, detailed overview) [Homo sapiens, Escherichia coli]
Natural substrates and products: dihydrolipoamide + NAD+ <=> lipoamide + NADH + H+ [Homo sapiens, Spinacia oleracea, Escherichia coli]; protein N6-(lipoyl)lysine + NADH + H+ <=> protein N6-(dihydrolipoyl)lysine + NAD+ [Homo sapiens, Spinacia oleracea, Escherichia coli]
Cofactors: FAD (flavoenzyme) [Homo sapiens, Spinacia oleracea, Escherichia coli]; NAD+ [Homo sapiens, Spinacia oleracea, Escherichia coli]; NADH [Homo sapiens, Spinacia oleracea, Escherichia coli]
KM: kinetic analysis and modelling, detailed overview [Homo sapiens, Spinacia oleracea, Escherichia coli]
Function: evolution (dihydrolipoamide dehydrogenase is a member of the disulfide oxidoreductase family) [Homo sapiens, Spinacia oleracea, Escherichia coli]; metabolism (dihydrolipoamide dehydrogenase (E3) is a component of three different catabolic multienzyme complexes that oxidize pyruvate, 2-oxoglutarate, or glycine, where E3 catalyzes the final step in a sequence of oxidative reactions) [Homo sapiens, Escherichia coli]; metabolism (dihydrolipoamide dehydrogenase (E3) is a component of three different catabolic multienzyme complexes that oxidize pyruvate, 2-oxooglutarate, or glycine, where E3 catalyzes the final step in a sequence of oxidative reactions) [Spinacia oleracea]; physiological function (in vivo, the dihydrolipoamide dehydrogenase component (E3) is associated with the pyruvate, 2-oxoglutarate, and glycine dehydrogenase complexes. The pyruvate dehydrogenase (PDH) complex connects the glycolytic flux to the tricarboxylic acid cycle and is central to the regulation of primary metabolism. Regulation of PDH via regulation of the E3 component by the NAD+/NADH ratio represents one of the important physiological control mechanisms of PDH activity. Steady-state distributions of enzyme redox states as a function of lipoamide/ dihydrolipoamide, NAD+/NADH, and pH, modelling, overview) [Homo sapiens, Spinacia oleracea, Escherichia coli]
Localisation: mitochondrion [Homo sapiens, Spinacia oleracea, Escherichia coli]
Names used: dihydrolipoamide dehydrogenase [Homo sapiens, Spinacia oleracea, Escherichia coli]; LpdA [Escherichia coli]

Laine, L.M.; Biddau, M.; Byron, O.; Mueller, S. Biochemical and structural characterization of the apicoplast dihydrolipoamide dehydrogenase of Plasmodium falciparum (2015), Biosci. Rep., 35, e00171.
Organisms: Plasmodium falciparum
Natural substrates and products: dihydrolipoamide + NAD+ <=> lipoamide + NADH + H+; lipoamide + NADH + H+ <=> dihydrolipoamide + NAD+
Cofactors: NAD+; NADH
KM: 0.015 mM for NADH (pH 7.0, 25°C, recombinant His-tagged enzyme); 0.096 mM for NAD+ (pH 8.0, 25°C, recombinant His-tagged enzyme); 0.841 mM for Lipoamide (pH 7.0, 25°C, recombinant His-tagged enzyme); 1.16 mM for dihydrolipoamide (pH 8.0, 25°C, recombinant His-tagged enzyme)
kcat: 77.8 s-1 for NADH (pH 7.0, 25°C, recombinant His-tagged enzyme); 97 s-1 for Lipoamide (pH 7.0, 25°C, recombinant His-tagged enzyme); 110 s-1 for NAD+ (pH 8.0, 25°C, recombinant His-tagged enzyme); 110 s-1 for dihydrolipoamide (pH 8.0, 25°C, recombinant His-tagged enzyme)
Function: malfunction (Pfae3 is deleted from Plasmodium falciparum and although the mutants are viable, they display a highly synchronous growth phenotype during intra-erythrocytic development. The mutants also show changes in the expression of some mitochondrial and antioxidant proteins suggesting that deletion of Pfae3 impacts on the parasite's metabolic function with downstream effects on the parasite's redox homoeostasis and cell cycle); a homology model for PfaE3 reveals an extra anti-parallel beta-strand at the position where human E3BP (E3-binding protein) interacts with E3, a parasite-specific feature that may be exploitable for drug discovery against PDC. E3 enzyme homology structure modelling using the human enzyme structure, PDB ID 2F5Z; physiological function (pyruvate dehydrogenase complex, PDC, is a multi-enzyme complex comprising an E1, pyruvate decarboxylase, an E2, dihydrolipomide acetyltransferase, and an E3, dihydrolipoamide dehydrogenase. Plasmodium PDC is essential for parasite survival in the mosquito vector and for late liver stage development in the human host)
Localisation: apicoplast (in the human malaria parasite Plasmodium falciparum, the single PDC enzyme complex with enzyme E3 is located exclusively in the apicoplast)
Variants: generation of Pfae3 deletion mutants of Plasmodium falciparum, the gene is replaced by the selectable marker hdhfr after initial positive selection with WR99210 followed by negative selection using 5-fluorocytosine generating the line 3D7DELTAae3, phenotype, overview
Subunits: homodimer (2 * 64000, recombinant Hs-tagged enzyme, SDS-PAGE); E3 enzyme homology structure modelling using the human enzyme structure, PDB ID 2F5Z
Molecular weight: 127478 Da (sequence calculation); 128000-140000 Da (gel filtration and analytical ultracentrifugation)
pH optimum: 7 (assay at, reduction of lipoamide with NADH); 8 (assay at, oxidation of dihydrolipoamide with NAD+)
Temperature optimum: 25 °C (assay at)
Cloning: gene Pfae3, recombinant expression of His-tagged enzyme in Escherichia coli strain NovaBlue (DE3), transfection of pCC1-Pfae3 Plasmodium falciparum 3D7 erythrocytic stages
Purification: recombinant His-tagged enzyme from Escherichia coli strain NovaBlue (DE3) by nickel affinity chromatography and gel filtration
Application: drug development (a homology model for PfaE3 reveals an extra anti-parallel beta-strand at the position where human E3BP (E3-binding protein) interacts with E3, a parasite-specific feature that may be exploitable for drug discovery against pyruvate dehydrogenase complex, PDC. Plasmodium PDC is essential for parasite survival in the mosquito vector and for late liver stage development in the human host, suggesting its suitability as a target for intervention strategies against malaria)
Names used: apicoplast E3; dihydrolipoamide dehydrogenase; E3; PfaE3

Kim, H. Characterization of site-specific human dihydrolipoamide dehydrogenase mutant with a switched kinetic mechanism (2014), Bull. Korean Chem. Soc., 35, 1603-1604 .
Organisms: Homo sapiens
Protein: DLD (P09622)
Reaction and mechanism: protein N6-(dihydrolipoyl)lysine + NAD+ = protein N6-(lipoyl)lysine + NADH + H+ (kinetic mechanism of human E3 enzyme is a ping-pong mechanism. In human E3, dihydrolipoamide binds to the si-face of FAD, whereas NAD+ binds to the re-face. These two spatially separate substrate binding sites can allow the enzyme to form a ternary complex with two substrates, which is an essential feature of the sequential mechanism)
Natural substrates and products: dihydrolipoamide + NAD+ <=> lipoamide + NADH + H+
Cofactors: FAD; NAD+; NADH
KM: kinetic analysis and mechanisms of wild-type and mutant enzymes, overview; 0.024 mM for NAD+ (enzyme mutant, pH 8.0, 37°C); 0.027 mM for dihydrolipoamide (enzyme mutant, pH 8.0, 37°C); 0.19 mM for NAD+ (wild-type enzyme, pH 8.0, 37°C); 0.63 mM for dihydrolipoamide (wild-type enzyme, pH 8.0, 37°C)
Function: evolution (E3 belongs to the pyridine nucleotide-disulfide oxidoreductase family along with glutathione reductase (GR), thioredoxin reductase, mercuric reductase and trypanothione reductase); residue Ala328 is absolutely conserved, suggesting that it might be important for the structure and function of human E3. Ala328 is a component of alpha-helix 8 and is located near the presumed dihydrolipoamide binding channel. Ala328 is also located close to the active disulfide center between Cys45 and Cys50; physiological function (E3 catalyzes the reoxidation of the dihydrolipoyl prosthetic group attached to the lysyl residue(s) of the acyltransferase components of these dehydrogenase complexes)
Variants: A328V (site-directed mutagenesis of the conserved residue, the site-specific dihydrolipoamide dehydrogenase mutant shows a switched kinetic mechanism, it shows a random sequential kinetic mechanism with an interaction factor (alpha) of 8.5. The mutation deteriorates substantially the catalytic power of human E3 enzyme increasing the binding affinity for NAD+ and dihydrolipoamide . The mutation triggers this potential intrinsic property of the enzyme causing the kinetic mechanism of the mutant to switch from a ping-pong mechanism to a random sequential mechanism)
Subunits: homodimer
pH optimum: 8 (assay at)
Temperature optimum: 37 °C (assay at)
Names used: dihydrolipoamide dehydrogenase; dihydrolipoamide:NAD+ oxidoreductase; E3